Ortholog: CRP/FNR family transcriptional regulator, anaerobic regulatory protein
KEGG ortholog K01420
Symbol: fnr

Functional classification:
* KEGG Orthology (KO) > Brite Hierarchies > Protein families: genetic information processing > Transcription factors
* Transcription factors > Prokaryotic type > Helix-turn-helix > CRP/FNR family

Genes in model organisms:
* Escherichia coli K-12 MG1655: fnr
* Pseudomonas aeruginosa PAO1: anr

Cross-references:
* COG: COG0664
